ESRRG (estrogen related receptor gamma)
Homo sapiens, PhosphoSitePlus regulatory sites

Protein type: DNA-binding; Nuclear receptor; Transcription factor
UniProt: P62508

Modified sites with a known effect (2):
- K40 sumoylation: SSCSSFIkTEPSSPA | process: transcription, inhibited | PMID 19067653
- S45 phosphorylation: FIKTEPSsPASLTDS | function: sumoylation | process: transcription, inhibited | PMID 19067653
